References for The Aromatic Oligoamide Macrocycle Nanopore (OmnNP) Family (TC 1.D.52)

Gale, P.A., J.T. Davis, and R. Quesada. (2017). Anion transport and supramolecular medicinal chemistry. Chem Soc Rev 46: 2497-2519.
Helsel, A.J., A.L. Brown, K. Yamato, W. Feng, L. Yuan, A.J. Clements, S.V. Harding, G. Szabo, Z. Shao, and B. Gong. (2008). Highly conducting transmembrane pores formed by aromatic oligoamide macrocycles. J. Am. Chem. Soc. 130: 15784-15785.
Hu, X., C. Yu, K. D Okochi, Y. Jin, Z. Liu, and W. Zhang. (2016). Phenylene vinylene macrocycles as artificial transmembrane transporters. Chem Commun (Camb) 52: 5848-5851.